MNXR106019: Major Facilitator(MFS)

Reaction: (S)-lactate [side 1] + formate [side 2] = (S)-lactate [side 2] + formate [side 1]
Mass and charge balanced. Transport between compartments.
Compounds:
- (S)-lactate (MNXM1371363; chebi:16651), C3H5O3, charge -1, SMILES C[C@H](O)C(=O)[O-]
- formate (MNXM39; chebi:15740), CHO2, charge -1, SMILES [H]C(=O)[O-]
EC numbers: 2.A.1.13.1

The same reaction in each source database:
- BiGG r2117 (Major Facilitator(MFS)): Formate [cytosol] + L-Lactate [extracellular] = L-Lactate [cytosol] + Formate [extracellular]
- VMH r2117: Formate [extracellular] + L-lactate [cytosol] => Formate [cytosol] + L-lactate [extracellular]
